Relations of Homo sapiens MIR422A in Comparative Toxicogenomics Database, through Pathway Commons

MIR422A is affected by 4-(N-nitrosomethylamino)-1-(3-pyridyl)butan-1-one [PMID 32326378]; Lactic Acid [PMID 30851411]; crocidolite asbestos [PMID 32311379]; sodium arsenite [PMID 34032870].